A KEGG ortholog group

This ortholog is acyl-CoA:ethanol O-acyltransferase / esterase.
KEGG ortholog K28802
Symbol: EHT1, EEB1
EC: 2.3.1.-, 3.1.1.-
